Organism: Bacillus subtilis 168
Source: DBTBS 4.1

Genes
Genes Synonyms Direction Genome position Function COG ID
ftsE
- 3624821..3625507 COG2884D
ftsX
- 3623938..3624828 COG2177D

Operon evidence: Genome analysis
Reference:

Promoters

Binding factor Regulation Location Absolute position Binding seq.(cis-element) Experimental evidence
Spo0A Negative ND ND ND Molle V, et al. (2003): GS CH

Terminator

Terminator sequence Absolute position Position from stop codon Free energy [kcal/mol] Downstream of
CGAGTATAAAGTGAAAAAGCCGTTCCGTTTTCGGGACGGCTTTTCATTTGCCTTC
                  >>>>>>>>>    <<<<<<<<<
3623907..3623928
10..31
-16.4
ftsX

Regulated operon: ftsEX
